A drug group

Class:
- Antibacterial
- DG01966  Antitubercular

This drug group is Capreomycin.
KEGG drug group DG00641

Members:
- D07607  Capreomycin (INN)
- D00135  Capreomycin sulfate (JAN/USP)

Comment:
- ATC code: J04AB30
